ATM signaling pathway
Organism: Rattus norvegicus. WikiPathways WP654.
Classified as: ataxia telangiectasia-mutated (ATM) signaling pathway; p53-dependent G1/S DNA damage checkpoint pathway

How the pathway is wired (the order is not curated; it follows the arrows of the diagram):
1. γ-radiation -> DNA Damage
2. DNA Damage -> Atm (dashed line)
3. Atm -> H2afx (Dpagt1)
4. Atm -> Chk2 (Chek2) (PMID 16163388)
5. H2afx (Dpagt1) <-> Brca1 (PMID 11739404)
6. H2afx (Dpagt1) -> DNA Repair (dashed line)
7. Brca1 -> DNA Repair (dashed line; PMID 12787778)
8. Chk2 (Chek2) -> Tp53 (PMID 16163388)
9. Tp53 -> Cdkn1a
10. Tp53 -> (Reprimo (Rprm), 14-3-3 sigma (Sfnl1), Gadd45a)
11. Tp53 -> (Bax, Pmaip1, Bak1) (PMID 14963330)
12. Cdkn1a -| (Cyclin D (Ccnd1), Cdk6) (PMID 8242751)
13. Cdkn1a -| (Cdk2, Cyclin E (Ccne1)) (PMID 8242751)
14. (Reprimo (Rprm), 14-3-3 sigma (Sfnl1), Gadd45a) -| (CyclinB1 (Ccnb1), Cdc2 (Cdk1)) (PMID 10930422)
15. (CyclinB1 (Ccnb1), Cdc2 (Cdk1)) -> G2 Cell Arrest (dashed line; PMID 15486190)
16. (Bax, Pmaip1, Bak1) -> CytC (Cycs) (dashed line; PMID 9560217)
17. CytC (Cycs) -> Caspase9 (Casp9)
18. Caspase9 (Casp9) -> Caspase3 (Casp3)
19. Caspase3 (Casp3) -> Apoptose (dashed line)
20. UV -> DNA Damage
21. Genotoxic drugs -> DNA Damage
22. Rb1:E2f1 complex -> Rb1 + E2f1 (catalysed by (Cyclin D (Ccnd1), Cdk6), (Cdk2, Cyclin E (Ccne1)); PMID 12138206)
23. Bcl2 -| Tp53
24. E2f1 -> G1 Cell Arrest
25. Apaf1 -> Caspase9 (Casp9)

Members (25): Dpagt1, Rb1, Apaf1, Cdk2, Rprm, Bcl2, Tp53, Bax, Atm, Sfnl1, Cycs, Ccnd1, Ccnb1, Cdk6, Chek2, Ccne1, Casp9, Brca1, E2f1, Cdkn1a, Casp3, Cdk1, Pmaip1, Gadd45a, Bak1

Literature for components:
- H2afx (Dpagt1): PMID 11893489
- Caspase3 (Casp3): PMID 9323209
References:
- Jürgensmeier JM et al. (1998) Bax directly induces release of cytochrome c from isolated mitochondria. Proc Natl Acad Sci U S A. PMID 9560217
- Chipuk JE et al. (2004) Direct activation of Bax by p53 mediates mitochondrial membrane permeabilization and apoptosis. Science. PMID 14963330
- Zhang ZK et al. (2002) Cell cycle arrest and repression of cyclinD1 transcription by INI1/hSNF5. Mol Cell Biol. PMID 12138206
- Ohki R et al. (2000) Reprimo, a new candidate mediator of the p53-mediated cell cycle arrest at the G2 phase. J Biol Chem. PMID 10930422
- Ye Q et al. (2001) BRCA1-induced large-scale chromatin unfolding and allele-specific effects of cancer-predisposing mutations. J Cell Biol. PMID 11739404
- Scaife RM (2004) G2 cell cycle arrest, down-regulation of cyclin B, and induction of mitotic catastrophe by the flavoprotein inhibitor diphenyleneiodonium. Mol Cancer Ther. PMID 15486190
- Redon C et al. (2002) Histone H2A variants H2AX and H2AZ. Curr Opin Genet Dev. PMID 11893489
- Kothakota S et al (1997) Caspase 3-generated fragment of gelsolin: effector of morphological change in apoptosis Science 278, 294-298. PMID 9323209
- Harper JW et al. (1993) The p21 Cdk-interacting protein Cip1 is a potent inhibitor of G1 cyclin-dependent kinases. Cell. PMID 8242751
- Starita LM et al. (2003) The multiple nuclear functions of BRCA1: transcription, ubiquitination and DNA repair. Curr Opin Cell Biol. PMID 12787778
- Chen L et al. (2005) ATM and Chk2-dependent phosphorylation of MDMX contribute to p53 activation after DNA damage. EMBO J. PMID 16163388